Genetics of BCC
Therapeutic Advances in Advanced Basal Cell Carcinoma. Samer Alkassis, et al. Cancers (Basel). 2024 Sep;16(17). PMC11394629, F1

Genetics of BCC. Left (normal): PTCH1 suppresses SMO in the absence of HH ligands. SUFU and PKA are negative regulators of GLI. Right (BCC): Shh ligands bind to PTCH1 → SMO is de-repressed and activates the GLI family of transcription factors which are translocated to the nucleus after dissociating from their inhibitor SUFU. GLI targets genes involved in cell cycle and survival. GLI: Glioma-associated oncogene, Shh: Sonic Hedgehog, PKA: Protein Kinase A, PTCH1: PATCHED1, SMO: Smoothened protein, SUFU: Suppressor of Fused. Adapted from (Hedgehog Signaling Pathway), by BioRender (2024)

Text mining of the figure suggests these Homo sapiens genes: SMO, SUFU, GLI1, SHH
